CALR: pathway-derived functional interactions
Reactome functional interaction network. Organism: Homo sapiens.

CALR is acted on by [catalysis] GANAB, PRKCSH.
CALR is acted on by [expression control] FOS, GATA1, NFYA, SP1.
CALR is functionally linked, without direction, to [same complex, same reaction] CANX.
CALR is functionally linked, without direction, to [same complex, shared input] B2M, HLA-A, HLA-B, HLA-C, HLA-E, HLA-F, HLA-G, HLA-H, MSR1, PDIA3, SCARF1, SEC22B, STX4, TAP1, TAP2, TAPBP.